Pathway: vanillyl-alcohol degradation
Organism: Rhodococcus jostii (strain RHA1)

Class: Xenobiotic degradation

Member: Vanillate O-demethylase oxygenase subunit, gene vanA (RHA1_ro04165), UniProt C0HMM3, EC 1.14.13.82
  vanillate + NADH + O2 + H(+) = 3,4-dihydroxybenzoate + formaldehyde + NAD(+) + H2O [RHEA:13021] PMID:22057861
  Cofactors: [2Fe-2S] cluster, Fe cation
Member: Vanillate O-demethylase oxidoreductase, gene vanB (RHA1_ro04163), UniProt C0HMM4, EC 1.14.13.-
  Cofactors: FMN, [2Fe-2S] cluster
  Function: Part of the vanillate O-demethylase complex that catalyzes the conversion of vanillate to 3,4-dihydroxybenzoate.
